MNXR204257: reaction in the MetaNetX namespace

Reaction: PMF (MNXM01) [side 1] + Argtyrval (MNXM1560566) [side 1] = PMF (MNXM01) [side 2] + Argtyrval (MNXM1560566) [side 2]
Mass and charge balanced. Transport between compartments.

The same reaction in each source database:
- VMH ARGTYRVALt: h [extracellular] + Argtyrval [extracellular] => h [cytosol] + Argtyrval [cytosol]
